# Thymidylate kinase (tmk, b1098, UniProt P0A720); also called Thymidine monophosphate kinase, dTMP kinase, TMPK

Organism: Escherichia coli K-12 MG1655
EC: 2.7.4.9
General function: Involved in thymidylate kinase activity
Specific function: Catalyzes the reversible phosphorylation of deoxythymidine monophosphate (dTMP) to deoxythymidine diphosphate (dTDP), using ATP as its preferred phosphoryl donor. Situated at the junction of both de novo and salvage pathways of deoxythymidine triphosphate (dTTP) synthesis, is essential for DNA synthesis and cellular growth

## Metabolites
5-Thymidylic acid; Adenosine triphosphate; ADP; dTDP; dUDP; dUMP

## Gene Ontology
Function: adenyl nucleotide binding; adenyl ribonucleotide binding; ATP binding; binding; catalytic activity; nucleoside binding; phosphotransferase activity, phosphate group as acceptor; purine nucleoside binding; thymidylate kinase activity; transferase activity; transferase activity, transferring phosphorus-containing groups
Process: cellular nitrogen compound metabolic process; dTDP biosynthetic process; metabolic process; nitrogen compound metabolic process; nucleobase, nucleoside and nucleotide metabolic process; nucleobase, nucleoside, nucleotide and nucleic acid metabolic process; nucleoside phosphate metabolic process; nucleotide metabolic process; pyrimidine deoxyribonucleoside diphosphate biosynthetic process; pyrimidine nucleoside diphosphate biosynthetic process; pyrimidine nucleotide biosynthetic process; pyrimidine nucleotide metabolic process

## References
PMID 9278503, PMID 8509334, PMID 8505303, PMID 16738553, PMID 9826650, PMID 11369858, PMID 8905232, PMID 8631667